Organism: Shewanella halifaxensis (strain HAW-EB4)

Sub-pathway: N-formimidoyl-L-glutamate from L-histidine
Step 2 of 3: Urocanate hydratase, gene hutU (Shal_0073), UniProt B0TM56, EC 4.2.1.49
  4-imidazolone-5-propanoate = trans-urocanate + H2O [RHEA:13101]
  Cofactors: NAD(+)
  Location: Cytoplasm
  Evidence for the pathway: by sequence model
Step 3 of 3: Imidazolonepropionase, gene hutI (Shal_0071), UniProt B0TM54, EC 3.5.2.7
  4-imidazolone-5-propanoate + H2O = N-formimidoyl-L-glutamate [RHEA:23660]
  Cofactors: Zn(2+), Fe(3+)
  Location: Cytoplasm
  Evidence for the pathway: by sequence model

Pathway: L-histidine degradation into L-glutamate (amino-acid degradation) in Shewanella halifaxensis (strain HAW-EB4).
